RWDD2B (RWD domain containing 2B)
Signalling relations curated in SPIKE. Organism: Homo sapiens.

Interacts with: DDX19B (IP) [PMID 16169070]; GADD45G (IP) [PMID 16189514]